Data on one enzyme class from the literature (BRENDA)
Reaction: 2 1-O-sinapoyl beta-D-glucoside

Dahlbender, B.; Strack, D. Purification and properties of 1-(hydroxycinnamoyl)-glucose:1-(hydroxycinnamoyl)-glucose hydroxycinnamoyl-transferase from radish seedlings (1986), Phytochemistry, 25, 1043-1046.
Organisms: Raphanus sativus
Natural substrates and products: 1-O-sinapoyl-beta-D-glucopyranose + 1-O-sinapoyl-beta-D-glucopyranose => 1,2-di-O-sinapoyl-beta-D-glucopyranose + glucose
Substrates and products: 1-(p-coumaroyl)-beta-D-glucose + 1-(p-coumaroyl)-beta-D-glucose => 1,2-di-O-p-coumaroyl-beta-D-glucopyranose + D-glucose; 1-feruloyl-beta-D-glucose + 1-feruloyl-beta-D-glucose => 1,2-di-O-feruloyl-beta-glucopyranose + glucose; strict specificity of acyl transfer to the C2 hydroxyl group of the acceptor glucose molecule
Activators (+): no requirement for divalent cations or thiols
Inhibitors (-): 2-mercaptoethanol (1 mM, total inhibition); Ca2+ (divalent cations at concentrations of more than 5 mM are inhibitory, 10 mM, 45% remaining activity); Co2+ (divalent cations at concentrations of more than 5 mM are inhibitory, 10 mM, total inhibition); dithiothreitol (1 mM, total inhibition); Mg2+ (divalent cations at concentrations of more than 5 mM are inhibitory, 10 mM, 65% remaining activity)
KM: 0.4 mM for 1-feruloyl-beta-D-glucose; 0.42 mM for 1-sinapoyl-beta-D-glucose; 0.58 mM for 1-(p-coumaroyl)-glucose
Source tissue: cotyledon (dark grown seedlings show higher activity than light grown seedlings)
Subunits: monomer (1 * 55000, SDS-PAGE)
Molecular weight: 55000 Da (gel filtration, SDS-PAGE)
pH optimum: 8 (HEPES-buffer)
pH range: 7-9 (50% of maximal activity at pH 7.0 and pH 9.0)
Temperature optimum: 42 °C
Storage: -20°C, presence of 3 mg/ml bovine serum albumin, at least 1 year
Purification: partial

Enzyme: EC 2.3.1.103: sinapoylglucose-sinapoylglucose O-sinapoyltransferase.
Synonyms: 1-(hydroxycinnamoyl)-glucose:1-(hydroxycinnamoyl)-glucose hydroxycinnamoyltransferase, 1-O-(4-hydroxy-3,5-dimethoxycinnamoyl)-beta-D-glucoside:1-O-(4-hydroxy-3,5-dimethoxycinnamoyl)-beta-D-glucoside 1-O-sinapoyltransferase, CGT, hydroxycinnamoyltransferase, hydroxycinnamoylglucose-hydroxycinnamoylglucose
MetaCyc pathways: sinapate ester biosynthesis
Dahlbender 1986, Protein: L. var. sativus cv. Saxa